RHEA:10024: L-lysyl-[histone] + S-adenosyl-L-methionine = N(6)-methyl-L-lysyl-[histone] + S-adenosyl-L-homocysteine + H(+)

Participants:
- L-lysyl-[histone]: GENERIC:9845; reactive part L-lysine residue (CHEBI:29969)
- S-adenosyl-L-methionine [S-adenosyl-L-methionine zwitterion]: CHEBI:59789; formula C15H23N6O5S, charge 1; SMILES C[S+](CC[C@H]([NH3+])C(=O)[O-])C[C@H]1O[C@@H](n2cnc3c(N)ncnc32)[C@H](O)[C@@H]1O
- N(6)-methyl-L-lysyl-[histone]: GENERIC:9846; reactive part N(6)-methyl-L-lysine residue (CHEBI:61929)
- S-adenosyl-L-homocysteine [S-adenosyl-L-homocysteine zwitterion]: CHEBI:57856; formula C14H20N6O5S, charge 0; SMILES Nc1ncnc2c1ncn2[C@@H]1O[C@H](CSCC[C@H]([NH3+])C(=O)[O-])[C@@H](O)[C@H]1O
- H(+) [hydron]: CHEBI:15378; formula H, charge 1; SMILES [H+]
Reaction SMILES (left to right): *N[C@@H](CCCC[NH3+])C(*)=O.C[S+](CC[C@H]([NH3+])C(=O)[O-])C[C@H]1O[C@@H](N2C=NC3=C2N=CN=C3N)[C@H](O)[C@@H]1O>>*N[C@@H](CCCC[NH2+]C)C(*)=O.NC1=NC=NC2=C1N=CN2[C@@H]1O[C@H](CSCC[C@H]([NH3+])C(=O)[O-])[C@@H](O)[C@H]1O.[H+]
Status: approved, chemically balanced.
Gene Ontology function: GO:0042054 histone methyltransferase activity
Cross-references: KEGG R03938
Specific form of: L-lysyl-[protein] + S-adenosyl-L-methionine = N(6)-methyl-L-lysyl-[protein] + S-adenosyl-L-homocysteine + H(+) (RHEA:51736)
General form of 8 reaction(s):
- L-lysyl(4)-[histone H3] + S-adenosyl-L-methionine = N(6)-methyl-L-lysyl(4)-[histone H3] + S-adenosyl-L-homocysteine + H(+) (RHEA:60264)
- L-lysyl(9)-[histone H3] + S-adenosyl-L-methionine = N(6)-methyl-L-lysyl(9)-[histone H3] + S-adenosyl-L-homocysteine + H(+) (RHEA:60280)
- L-lysyl(27)-[histone H3] + S-adenosyl-L-methionine = N(6)-methyl-L-lysyl(27)-[histone H3] + S-adenosyl-L-homocysteine + H(+) (RHEA:60296)
- L-lysyl(36)-[histone H3] + S-adenosyl-L-methionine = N(6)-methyl-L-lysyl(36)-[histone H3] + S-adenosyl-L-homocysteine + H(+) (RHEA:60312)
- L-lysyl(79)-[histone H3] + S-adenosyl-L-methionine = N(6)-methyl-L-lysyl(79)-[histone H3] + S-adenosyl-L-homocysteine + H(+) (RHEA:60332)
- L-lysyl(20)-[histone H4] + S-adenosyl-L-methionine = N(6)-methyl-L-lysyl(20)-[histone H4] + S-adenosyl-L-homocysteine + H(+) (RHEA:60344)
- L-lysyl(37)-[histone H3] + S-adenosyl-L-methionine = N(6)-methyl-L-lysyl(37)-[histone H3] + S-adenosyl-L-homocysteine + H(+) (RHEA:67112)
- L-lysyl(8)-[histone H2AZ] + S-adenosyl-L-methionine = N(6)-methyl-L-lysyl(8)-[histone H2AZ] + S-adenosyl-L-homocysteine + H(+) (RHEA:67808)

Enzymes curated in Swiss-Prot (37 proteins, 22 organisms):
- Arabidopsis thaliana (Mouse-ear cress): SUVR5, Histone-lysine N-methyltransferase SUVR5 (O64827; experimental; PMID:17224141); CLF, Histone-lysine N-methyltransferase CLF (P93831; by sequence model); ATXR2, Histone-lysine N-methyltransferase ATXR2 (Q5PP37; by similarity); ASHR1, Histone-lysine N-methyltransferase ASHR1 (Q7XJS0); ATX5, Histone-lysine N-methyltransferase ATX5 (Q8GZ42); ASHH3, Histone-lysine N-methyltransferase ASHH3 (Q945S8; by sequence model); ASHR3, Histone-lysine N-methyltransferase ASHR3 (Q949T8; by sequence model); ATXR4, Histone-lysine N-methyltransferase ATXR4 (Q9FG08); ASHH4, Putative histone-lysine N-methyltransferase ASHH4 (Q9M1X9; by sequence model); ATX3, Histone-lysine N-methyltransferase ATX3 (Q9M364); SUVR3, Histone-lysine N-methyltransferase SUVR3 (Q9SRV2); ATX4, Histone-lysine N-methyltransferase ATX4 (Q9SUE7); ASHR2, Histone-lysine N-methyltransferase ASHR2 (Q9ZUM9)
- Homo sapiens (Human): PRDM2, PR domain zinc finger protein 2 (Q13029; physiological direction left-to-right; experimental; PMID:14633678); HEMK2, Methyltransferase HEMK2 (Q9Y5N5; physiological direction left-to-right; experimental; PMID:31061526, PMID:31632689)
- Saccharomyces cerevisiae (strain ATCC 204508 / S288c) (Baker's yeast): SET5, Histone-lysine N-methyltransferase SET5 (P38890; physiological direction left-to-right; experimental; PMID:22343720)
- Caenorhabditis briggsae: set-23, Probable histone-lysine N-methyltransferase set-23 (A8XI75; curator inference)
- Caenorhabditis elegans: set-9, Histone-lysine N-methyltransferase set-9 (O44498; by similarity); lin-59, Probable histone-lysine N-methyltransferase lin-59 (O44757); set-23, Probable histone-lysine N-methyltransferase set-23 (Q95Y12)
- Candida albicans (strain SC5314 / ATCC MYA-2876) (Yeast): SET5, Histone-lysine N-methyltransferase SET5 (Q5A1M3; physiological direction left-to-right; by similarity)
- Candida glabrata (strain ATCC 2001 / BCRC 20586 / JCM 3761 / NBRC 0622 / NRRL Y-65 / CBS 138) (Yeast) (Nakaseomyces glabratus): SET5, Histone-lysine N-methyltransferase SET5 (Q6FTT0; physiological direction left-to-right; by similarity)
- Cryptococcus deneoformans (strain B-3501A) (Cryptococcus neoformans var. neoformans serotype D): SET5, Histone-lysine N-methyltransferase SET5 (P0CR43; physiological direction left-to-right; by similarity)
- Cryptococcus deneoformans (strain JEC21 / ATCC MYA-565) (Cryptococcus neoformans var. neoformans serotype D): SET5, Histone-lysine N-methyltransferase SET5 (P0CR42; physiological direction left-to-right; by similarity)
- Debaryomyces hansenii (strain ATCC 36239 / CBS 767 / BCRC 21394 / JCM 1990 / NBRC 0083 / IGC 2968) (Yeast) (Torulaspora hansenii): SET5, Histone-lysine N-methyltransferase SET5 (Q6BSV3; physiological direction left-to-right; by similarity)
- Eremothecium gossypii (strain ATCC 10895 / CBS 109.51 / FGSC 9923 / NRRL Y-1056) (Yeast) (Ashbya gossypii): SET5, Histone-lysine N-methyltransferase SET5 (Q75BF1; physiological direction left-to-right; by similarity)
- Kluyveromyces lactis (strain ATCC 8585 / CBS 2359 / DSM 70799 / NBRC 1267 / NRRL Y-1140 / WM37) (Yeast) (Candida sphaerica): SET5, Histone-lysine N-methyltransferase SET5 (Q6CX91; physiological direction left-to-right; by similarity)
- Meyerozyma guilliermondii (strain ATCC 6260 / CBS 566 / DSM 6381 / JCM 1539 / NBRC 10279 / NRRL Y-324) (Yeast) (Candida guilliermondii): SET5, Histone-lysine N-methyltransferase SET5 (A5DQN2; physiological direction left-to-right; by similarity)
- Mus musculus (Mouse): Hemk2, Methyltransferase HEMK2 (Q6SKR2; physiological direction left-to-right; by similarity)
- Mycosarcoma maydis (Corn smut fungus) (Ustilago maydis): SET5, Histone-lysine N-methyltransferase SET5 (Q4PBP5; physiological direction left-to-right; by similarity)
- Plasmodium falciparum (isolate 3D7): SET1, Putative histone-lysine N-methyltransferase 1 (C6KTD2)
- Rattus norvegicus (Rat): Prdm2, PR domain zinc finger protein 2 (Q63755; physiological direction left-to-right; by similarity)
- Saccharomyces cerevisiae (strain YJM789) (Baker's yeast): SET5, Histone-lysine N-methyltransferase SET5 (A6ZTB4; physiological direction left-to-right; by similarity)
- Scheffersomyces stipitis (strain ATCC 58785 / CBS 6054 / NBRC 10063 / NRRL Y-11545) (Yeast) (Pichia stipitis): SET5, Histone-lysine N-methyltransferase SET5 (A3M0J3; physiological direction left-to-right; by similarity)
- Schizosaccharomyces pombe (strain 972 / ATCC 24843) (Fission yeast): set5, Histone-lysine N-methyltransferase set5 (O74467; physiological direction left-to-right; curator inference; PMID:15550243, PMID:37731000)
- Vanderwaltozyma polyspora (strain ATCC 22028 / DSM 70294 / BCRC 21397 / CBS 2163 / NBRC 10782 / NRRL Y-8283 / UCD 57-17) (Kluyveromyces polysporus): SET5, Histone-lysine N-methyltransferase SET5 (A7TPV3; physiological direction left-to-right; by similarity)
- Yarrowia lipolytica (strain CLIB 122 / E 150) (Yeast) (Candida lipolytica): SET5, Histone-lysine N-methyltransferase SET5 (Q6C9E7; physiological direction left-to-right; by similarity)

Literature: PMID:5484460, PMID:19187761, PMID:12453419, PMID:21196496, PMID:391266, PMID:10949293, PMID:12121615, PMID:21880715, PMID:16603732, PMID:16415881, PMID:12408863, PMID:15774718, PMID:12004135, PMID:12086618, PMID:20084102, PMID:18157086, PMID:17500065, PMID:13679578, PMID:16332963, PMID:11316813
